Left side:
- 1D-myo-inositol 1,4,5-trisphosphate [1D-myo-inositol 1,4,5-trisphosphate(6−)]: CHEBI:203600; formula C6H9O15P3, charge -6; SMILES O=P([O-])([O-])O[C@@H]1[C@H](O)[C@H](O)[C@@H](OP(=O)([O-])[O-])[C@H](OP(=O)([O-])[O-])[C@H]1O
- H2O [water]: CHEBI:15377; formula H2O, charge 0; SMILES O
Right side:
- 1D-myo-inositol 4,5-bisphosphate [1D-myo-inositol 4,5-bisphosphate(4−)]: CHEBI:195540; formula C6H10O12P2, charge -4; SMILES O=P([O-])([O-])O[C@@H]1[C@@H](O)[C@H](O)[C@H](O)[C@H](O)[C@H]1OP(=O)([O-])[O-]
- phosphate [hydrogenphosphate]: CHEBI:43474; formula HO4P, charge -2; SMILES O=P([O-])([O-])O
Reaction SMILES (left to right): O=P([O-])([O-])O[C@@H]1[C@H](O)[C@H](O)[C@@H](OP(=O)([O-])[O-])[C@H](OP(=O)([O-])[O-])[C@H]1O.[H]O[H]>>O=P([O-])([O-])O[C@@H]1[C@@H](O)[C@H](O)[C@H](O)[C@H](O)[C@H]1OP(=O)([O-])[O-].O=P([O-])([O-])O
Status: approved, chemically balanced.

Literature: PMID:36589890

These participants make up RHEA:77151: 1D-myo-inositol 1,4,5-trisphosphate + H2O = 1D-myo-inositol 4,5-bisphosphate + phosphate
